acetohydroxybutanoate synthase / acetolactate synthase 

Organism: Escherichia coli K-12

Subunits
Acetolactate synthase isozyme 1 large subunit (ilvB, UniProt P08142), 2 copies, EC 2.2.1.6. Involved in magnesium ion binding. 2 pyruvate = 2-acetolactate + CO(2).
Acetolactate synthase isozyme 1 small subunit (ilvN, UniProt P0ADF8), 2 copies, EC 2.2.1.6. Involved in amino acid binding. 2 pyruvate = 2-acetolactate + CO(2).

Reactions catalysed
2 Pyruvic acid + Hydrogen Ion => Carbon dioxide + (S)-2-Acetolactate
Pyruvic acid => Carbon dioxide + 2-Acetolactate